Network: ATR-p21-Cell cycle G2/M
KEGG network element N00499, Homo sapiens
Type: Reference

## Definition
(ATM,ATR) -> CHEK1 -> TP53 => CDKN1A -| (CDK1+CCNB)

## Steps
1) (ATM,ATR) activates CHEK1.
2) CHEK1 activates TP53.
3) TP53 induces expression of CDKN1A.
4) CDKN1A inhibits (CDK1+CCNB) (CDK1+(CCNB1, CCNB2, CCNB3)).

## Genes
  ATM; ATM serine/threonine kinase (GeneID 472)
  ATR; ATR serine/threonine kinase (GeneID 545)
  CHEK1; checkpoint kinase 1 (GeneID 1111)
  TP53; tumor protein p53 (GeneID 7157)
  CDKN1A; cyclin dependent kinase inhibitor 1A (GeneID 1026)
  CDK1; cyclin dependent kinase 1 (GeneID 983)
  CCNB1; cyclin B1 (GeneID 891)
  CCNB2; cyclin B2 (GeneID 9133)
  CCNB3; cyclin B3 (GeneID 85417)

## Network maps
  Cell cycle (cancer) (nt06230)
  Human T-cell leukemia virus 1 (HTLV-1) (nt06160)

## Pathways
  Cell cycle (hsa04110)

## References
  Shaltiel IA et al. The same, only different - DNA damage checkpoints and their reversal throughout the cell cycle. J Cell Sci 128:607-20 (2015) doi:10.1242/jcs.163766
  Nascimento R et al. Virus manipulation of cell cycle. Protoplasma 249:519-28 (2012) doi:10.1007/s00709-011-0327-9
  Wang Y et al. Centrosome-associated regulators of the G(2)/M checkpoint as targets for cancer therapy. Mol Cancer 8:8 (2009) doi:10.1186/1476-4598-8-8
